EC 3.6.1.1: inorganic diphosphatase (BRENDA) (part 2 of 17)
Reaction: diphosphate + H2O = 2 phosphate

Protein (continued):
- ppa (P0A7A9); Escherichia coli [Samygina 2007, Yang 2009, Pang 2016]
- ppa (P37981); Thermoplasma acidophilum [Richter 1992a, Richter 1992b]
- ppa (P38576); Thermus thermophilus, Thermus thermophilus HB8 / ATCC 27634 / DSM 579 [Mu 2009]
- ppa (P50308); Sulfolobus acidocaldarius, Sulfolobus acidocaldarius DSM 639, Sulfolobus acidocaldarius 7 [Schaefer 1996, Leppänen 1999, Amano 1993]
- ppa (P56153); Helicobacter pylori [Lee 2007, Chao 2006]
- ppa (P58733) (strain PCC 6903, gene ppa); Pseudanabaena sp. [Gomez-Garcia 2007]
- ppa (P80507) (strain PCC 6803, gene ppa); Synechocystis sp. [Gomez-Garcia 2007]
- ppa (P80562) (strain PCC 7120, gene ppa); Anabaena sp. [Gomez-Garcia 2007]
- ppa (P9WI55); Mycobacterium tuberculosis, Mycobacterium tuberculosis H37Rv [Benini 2011, Lv 2014, Pratt 2015]
- ppa (Q8U438); Pyrococcus furiosus, Pyrococcus furiosus ATCC 43587 [Yan 2013]
- PPA1 (P37980); Bos taurus [Yi 2012]
- PPA1 (Q15181); Homo sapiens [Mishra 2015, Yi 2012, Hu 2019]
- PPA1 (Q15181), PPA2 (Q9H2U2) (PPA1 (Q15181): gene PPA1, isozyme PPase1; gene PPA1, isozyme PPase1; PPA2 (Q9H2U2): gene PPA2, isozyme PPase2, mitochondrial precursor; gene PPA2, isozyme PPase2); Homo sapiens [Curbo 2006]
- PPA1 (Q93V56); Arabidopsis thaliana [Grzechowiak 2019]
- ppa1 (Q93Y52), ppa2 (Q949J1) (ppa1 (Q93Y52): ppa1, chloroplast precursor; soluble inorganic pyrophosphatase isozyme I, plastidial isozyme sPPase-I, gene ppa1, is the major isozyme; ppa2 (Q949J1): ppa2; soluble inorganic pyrophosphatase isozyme II, minor isozyme); Chlamydomonas reinhardtii [Gomez-Garcia 2006]
- Ppa1 (Q9D819); Mus musculus [Kharbhih 2014, Yi 2012]
- PPA6 (Q9LXC9) (PPase1; two isozymes PPase1 and PPase4); Arabidopsis thaliana [Navarro-De la Sancha 2007]
- PPA6 (Q9LXC9) (isozyme PPA1, chloroplast precursor; isozyme PPA1); Arabidopsis thaliana [Gomez-Garcia 2006]
- ppaC (A0B5R0); Methanothrix thermoacetophila, Methanothrix thermoacetophila DSM 6194 [Berger 2012]
- ppaC (P37487); Bacillus subtilis [Fabrichniy 2007, Baykov 2017]
- ppaC (P65752); Staphylococcus aureus, Staphylococcus aureus Mu50 [Gajadeera 2015]
- ppaC (P95765); Streptococcus gordonii, Streptococcus gordonii DL1, Streptococcus gordonii V288 [Ilias 2006, Ilias 2011, Baykov 2017]
- ppaC (Q3K0B5); Streptococcus agalactiae, Streptococcus agalactiae A909 [Rantanen 2006]
- ppaC (Q8DYS6); Streptococcus agalactiae [Rantanen 2007]
- PPase1 (Q9NDF0); Trypanosoma cruzi, Trypanosoma cruzi Y [Drake 2010]
- PS2 (Q67YC0); Arabidopsis thaliana, Arabidopsis thaliana Col-0 [May 2011]
- pyp-1 (Q18680) (Bristol strain N2, gene C47E12.4 or pyp-1); Caenorhabditis elegans [Ko 2007]
- Q6UQ31; Leishmania major, Leishmania major 252 [Gomez-Garcia 2004]
- Q97833; Rattus norvegicus [Panda 2007b]
- R4ZBK7; Streptococcus agalactiae [Baykov 2017]
- sepP (F9VPB8); Sulfurisphaera tokodaii, Sulfurisphaera tokodaii 7 [Manabe 2011]
- TON_0002 (B6YSF3); Thermococcus onnurineus [Lee 2009a]
- vpp2 (Q84L25), Q84L28, Q9M4S1 (vpp2 (Q84L25): vpp2; gene vpp2, two vacuolar H(+)-pyrophosphatase isozymes; Q84L28: VPP fragment; gene VPP, two vacuolar H(+)-pyrophosphatase isozymes; Q9M4S1: VVPP1; gene VVPP1); Vitis vinifera [Venter 2006]
- W8TS62; Staphylococcus aureus [Baykov 2017]

Reaction and mechanism:
- diphosphate + H2O = 2 phosphate (active site structure); Pyrococcus horikoshii [Liu 2004b]
- diphosphate + H2O = 2 phosphate (catalytic mechanism involving residues Lys28, Tyr140, Glu20, Asp64, Asp69, Asp96, and Asp101, active site structure); Helicobacter pylori [Wu 2005]
- diphosphate + H2O = 2 phosphate (substrate binding structure and catalytic mechanism); Saccharomyces cerevisiae [Oksanen 2007]
- diphosphate + H2O = 2 phosphate (the catalytic mechanism of the HAD superfamily including a phosphorylated enzyme intermediate, overview); Arabidopsis thaliana [May 2011]

Natural substrates and products:
- apple soluble inorganic diphosphatase physically interacts with S-RNases, interaction analysis by pulldown assay with recombinant MBP-tagged S1, S2, S3, S9-RNase and His6-tagged A14 expressed from Escherichia coli, overview; Malus domestica [Li 2018]
- cytosolic phosphoproteins p26.1 from incompatible pollen show rapid, self-incompatibility-induced Ca2+-dependent hyperphosphorylation in vivo, overview; Papaver rhoeas [de Graaf 2006]
- the enzyme is a V-type vacuolar H+-pump and responsible for phosphate uptake across the vacuolar membrane, mechanism of activation of phosphate uptake into the vacuole under low phosphate status, overview; Catharanthus roseus [Ohnishi 2006]
- the enzyme is possibly involved in glycoprotein biosynthesis; Sulfurisphaera tokodaii, Sulfurisphaera tokodaii 7 [Manabe 2011]
- the soluble enzyme from cattle tick Rhipicephalus microplus is capable of hydrolysing polyphosphates, molecular docking assays of RmPPase with polyphosphates, and molecular modelling, overview; Rhipicephalus microplus [Cruz 2018]
- c-Jun N-terminale kinase + H2O -> ?; Gallus gallus [Tezuka 2015]
- diphosphate + H2O -> 2 phosphate; Aspergillus oryzae, Sorghum bicolor, Aranda Christine, Oryctolagus cuniculus, Schizophyllum commune, Sus scrofa, Amaranthus blitum, Amaranthus tricolor, Kitasatospora aureofaciens, Kitasatospora aureofaciens RIA 57, Kitasatospora aureofaciens RIA57, Rattus norvegicus, Streptococcus salivarius, Enterococcus faecalis, Rhodospirillum rubrum, Rhodospirillum rubrum G-9, Entamoeba histolytica, Homo sapiens, Acidithiobacillus thiooxidans, Saccharomyces cerevisiae, Geobacillus stearothermophilus, Mus sp., Cereibacter sphaeroides, Rubrivivax gelatinosus, Rhodopseudomonas palustris, Rhodobacter capsulatus, Rhodopseudomonas palustris Dr2, Rubrivivax gelatinosus Dr2, Spinacia oleracea, Escherichia coli, Enterococcus faecium, Enterococcus faecium F24, Zea mays, Desulfovibrio desulfuricans, Methanocaldococcus jannaschii, Hordeum vulgare subsp. vulgare, Bos taurus, Dunaliella salina, Saccharum officinarum, Methanothermobacter thermautotrophicus, Methanothermobacter thermautotrophicus H, Helicobacter pylori, Pyrococcus horikoshii, Pyrococcus horikoshii OT-3, Chlamydomonas reinhardtii, Vibrio cholerae serotype O1, Vigna radiata, Streptococcus gordonii, Streptococcus gordonii DL1, Vitis vinifera, Catharanthus roseus, Streptococcus agalactiae, Gossypium hirsutum, Moorella thermoacetica, Bacillus subtilis, Hypophthalmichthys nobilis, Mycobacterium tuberculosis, Mycobacterium tuberculosis H37Rv, Pyrococcus horikoshii DSM 12428, Arabidopsis thaliana, Arabidopsis thaliana Col-0, Thermococcus thioreducens, Mus musculus, Thermotoga maritima, Candidatus Korarchaeum cryptofilum, Staphylococcus aureus, Staphylococcus aureus Mu50, Trypanosoma cruzi, Escherichia coli MG1655, Shewanella sp., Shewanella sp. AS-11, Haloferax volcanii, Desulfitobacterium hafniense, Tribolium castaneum, Medicago truncatula, Rhipicephalus microplus, Malus domestica, Saccharomyces cerevisiae ATCC 204508, Toxoplasma gondii, Plasmodium falciparum [Gold 1973, Krishnan 1988, Ho 1985, Morita 1985, Lathi 1983, Hachimori 1983, Mukherjee 1982, Curdova 1982, Yoshida 1982, Khandelwal 1981, Lahti 1981, Rao 1978, McLaughlin 1978, Thuillier 1978, Morita 1978, Tominaga 1977, Yano 1975, Hachimori 1975, Felix 1975, Reichert 1974, Klemme 1971, Bunick 1974, Gould 1973, Josse 1971, Butler 1971]
- diphosphate + H2O -> 2 phosphate; further papers [Starr 1972, Ohata 1971, Rip 1971, Ware 1971, Hoerder 1973, Kuhn 2000, Visser 1998, Avaeva 1997, Hiraishi 1997, Mortain-Bertrand 1996, Volk 1995, Pwee 1995, van Alebeek 1994, Dubnova 1992, Lundin 1992, Lahti 1991, Wu 2005, Jeon 2005, Gomez-Garcia 2006, Vainonen 2005, Salminen 2006, Van 2005, Ilias 2006, Liu 2004b, Curbo 2006]
- diphosphate + H2O -> 2 phosphate; further papers [Venter 2006, Ohnishi 2006, Rantanen 2007, Beknazarov 2007, Lee 2007, Jaemsen 2007, Rodina 2007a, Sitnik 2007, Rodina 2007b, Fabrichniy 2007, Gao 2008, Benini 2011, Park 2010, May 2011, Stockbridge 2011, Hughes 2012, Kharbhih 2014, Lv 2014, Grzechowiak 2013, Kajander 2013, Baltscheffsky 2014, Gajadeera 2015, Galizzi 2013, Mishra 2015, Yi 2012]
- diphosphate + H2O -> 2 phosphate; further papers [Kohn 2012, Ginting 2014a, Ginting 2014b, Pang 2016, McMillan 2016, Anashkin 2019, Mirra 2019, Grzechowiak 2019, Cruz 2018, Hu 2019, Li 2018, Asaoka 2019, Jamwal 2017]
- diphosphate + H2O -> 2 phosphate (LHPPase is associated with hyperthyroidism); Homo sapiens [Koike 2006]
- diphosphate + H2O -> 2 phosphate (PPase plays an essential role in energy conservation and provides the energy for many biosynthetic pathways controlling the intracellular diphosphate levels); Helicobacter pylori [Chao 2006]
- diphosphate + H2O -> 2 phosphate (actual substrate is magnesium diphosphate or dimagnesium diphosphate); Rhodopseudomonas palustris, Cricetinae, Helicobacter pylori, Helicobacter pylori 8823, Escherichia coli, Bacillus subtilis, Spinacia oleracea, Capsicum annuum, Sulfolobus acidocaldarius, Sulfolobus acidocaldarius 7 [Schwarm 1986, Stefanovic 1976, Oliva 2000, Baykov 1999, Kuhn 1998, Jiang 1997, Mortain-Bertrand 1992, Wakagi 1992]
- diphosphate + H2O -> 2 phosphate (an essential and ubiquitous metal-dependent enzyme); Blastochloris viridis, Synechocystis sp., Anabaena sp., Pseudanabaena sp. [Gomez-Garcia 2007]
- diphosphate + H2O -> 2 phosphate (anabolism); Solanum tuberosum [Du Jardin 1995]
- diphosphate + H2O -> 2 phosphate (diphosphate hydrolysis provides a thermodynamic driving force for important biosynthetic reactions, PYP-1 is required for larval development and intestinal function, overview); Caenorhabditis elegans [Ko 2007]

References:
[Gold 1973] Gold, E.W.; Veitch, F.P. Studies on a pyrophosphatase and glucose-6-phosphatase from Aspergillus oryzae (1973), Biochim. Biophys. Acta, 327, 166-175.
[Krishnan 1988] Krishnan, V.A.; Gnanam, A. Properties and regulation of Mg2+-dependent chloroplast inorganic pyrophosphatase from Sorghum vulgare leaves (1988), Arch. Biochem. Biophys., 260, 277-284.
[Schwarm 1986] Schwarm, H.M.; Vigenschow, H.; Knobloch, K. Purification and properties of a soluble inorganic pyrophosphatase from Rhodopseudomonas palustris (1986), Biol. Chem. Hoppe-Seyler, 367, 119-126.
[Ho 1985] Ho, K.K.; Khos, K.L. Alkaline inorganic pyrophosphatase from orchid leaves (1985), Phytochemistry, 24, 2529-2532.
[Morita 1985] Morita, J.; Yasui, T. Subcellular localization of inorganic pyrophosphatases in rabbit skeletal muscle and some properties of a microsomal acid pyrophosphatase (1985), Agric. Biol. Chem., 49, 1397-1403.
[Lathi 1983] Lathi, R.; Raudaskoski, M. Soluble inorganic pyrophosphatase from Schizophyllum commune (1983), Folia Microbiol. (Praha), 28, 371-378.
[Hachimori 1983] Hachimori, A.; Fujii, T.; Ohki, K.; IIisuka, E. Purification and properties of inorganic pyrophosphatase from porcine brain (1983), J. Biochem., 93, 257-264.
[Mukherjee 1982] Mukherjee, J.J.; Pal, P.R. Distribution of alkaline inorganic pyrophosphatase in leaves of different families of plants and partial characterization of the enzyme from Amaranthus blitum L. (1982), Agric. Biol. Chem., 46, 2735-2740.
[Curdova 1982] Curdova, E.; Jechova, V.; Hostalek, Z. Properties of apyrase and inorganic pyrophosphatase in Streptomyces aureofaciens (1982), Folia Microbiol. (Praha), 27, 159-166.
[Yoshida 1982] Yoshida, C.; Shah, H.; Weinhouse, S. Purification and properties of inorganic pyrophosphatase of rat liver and hepatoma 3924A (1982), Cancer Res., 42, 3526-3531.
[Khandelwal 1981] Khandelwal, R.L.; Hamilton, I.R. Inorganic pyrophosphatase activity in oral Streptococci: purification and properties of the enzyme from Streptococcus salivarius (1981), Can. J. Biochem., 60, 452-462.
[Lahti 1981] Lahti, R.; Niemi, T. Purification and some properties of inorganic pyrophosphatase from Streptococcus faecalis (1981), J. Biochem., 90, 79-85.
[Rao 1978] Rao, P.V.; Keister, D.L. Energy-liked reactions in photosynthetic bacteria. X. Solubilization of the membrane-bound energy-linked inorganic pyrophosphatase of Rhodospirillum rubrum (1978), Biochem. Biophys. Res. Commun., 84, 465-473.
[McLaughlin 1978] McLaughlin, J.; Lindmark, D.G.; Mueller, M. Inorganic pyrophosphatase and nucleoside diphosphatase in the parasitic protozoon, Entamoeba histolytica (1978), Biochem. Biophys. Res. Commun., 82, 913-920.
[Thuillier 1978] Thuillier, L. Purification and kinetic properties of human erythrocyte Mg2+-dependent inorganic pyrophosphatase (1978), Biochim. Biophys. Acta, 524, 198-206.
[Morita 1978] Morita, J.; Yasui, T. Purification and some properties of a neutral muscle pyrophosphatase (1978), J. Biochem., 83, 719-726.
[Tominaga 1977] Tominaga, N.; Mori, T. Purification and characterization of inorganic pyrophosphatase from Thiobacillus thiooxidans (1977), J. Biochem., 81, 477-483.
[Stefanovic 1976] Stefanovic, V.; Mandel, P.; Rosenberg, A. Properties of ecto-(inoganic) pyrophosphatase of nervous system cells in culture. Activation upon partial release of sialic acid from the cell surface (1976), J. Biol. Chem., 251, 493-497.
[Yano 1975] Yano, Y.; Irie, M. Renaturation of yeast inorganic pyrophosphatase denatured in urea and guanidine hydrochloride (1975), J. Biochem., 78, 1001-1011.
[Hachimori 1975] Hachimori, A.; Takeda, A.; Kaibuchi, M.; Ohkawara, N.; Samejima, T. Purification and characterization of inorganic pyrophosphatase from Bacillus stearothermophilus (1975), J. Biochem., 77, 1177-1183.
[Felix 1975] Felix, R.; Fleisch, H. Properties of inorganic pyrophosphatase of pig scapula cartilage (1975), Biochem. J., 147, 111-118.
[Reichert 1974] Reichert, W.H.; Lauter, C.J.; Trams, E.G. Inorganic pyrophosphatase in cultured cells (1974), Biochim. Biophys. Acta, 370, 556-563.
[Klemme 1971] Klemme, J.H.; Klemme, B.; Gest, H. Catalytic properties and regulatory diversity of inorganic pyrophosphatases from photosynthetic bacteria (1971), J. Bacteriol., 108, 1122-1128.
[Bunick 1974] Bunick, G.; McKenna, G.P.; Colton, R.; Voet, D. The x-ray structure of yeast inorganic pyrophosphatase. Crystal properties (1974), J. Biol. Chem., 249, 4647-4649.
[Gould 1973] Gould, J.M.; Winget, G.D. A membrane-bound alkaline inorganic pyrophosphatase in isolated spinach chloroplasts (1973), Arch. Biochem. Biophys., 154, 606-613.
[Josse 1971] Josse, J.; Wong, S.C.K. Inorganic Pyrophosphatase of Escherichia coli (1971), The Enzymes, 3rd Ed. (Boyer, P. D. , ed. ), 4, 499-527.
[Butler 1971] Butler, L.G. Yeast and other inorganic pyrophosphatases (1971), The Enzymes, 3rd Ed. (Boyer, P. D. , ed. ), 4, 529-541.
[Starr 1972] Starr, P.R.; Oginski, E.L. Inorganic pyrophosphatase of Streptococcus faecium F24 (1972), Can. J. Microbiol., 18, 183-192.
[Ohata 1971] Ohata, M.; Orimo, H.; Fujita, T.; Yoshikawa, M. Properties of rat bone inorganic pyrophosphatase studied by means of 32 P-radioassay (1971), J. Biochem., 70, 1003-1010.
[Rip 1971] Rip, J.W.; Rauser, W.E. Partial purification and some properties of alkaline inorganic pyrophosphatase from Zea mays leaves (1971), Phytochemistry, 10, 2615-2619.
[Ware 1971] Ware, D.A.; Postgate, J.R. Physiological and chemical properties of a reductant-activated inorganic pyrophosphatase from Desulfovibrio desulfuricans (1971), J. Gen. Microbiol., 67, 145-160.
[Hoerder 1973] Hoerder, M. Inorganic pyrophosphate-phosphohydrolytic activity in human serum. Catalytic properties of the ionic species of PPi and MgPPi complexes (1973), Biochim. Biophys. Acta, 321, 329-335.
[Kuhn 2000] Kuhn, N.J.; Wadeson, A.; Ward, S.; Young, T.W. Methanococcus jannaschii ORF mj0608 codes for a class C inorganic pyrophosphatase protected by Co2+ or Mn2+ ions against fluoride inhibition (2000), Arch. Biochem. Biophys., 379, 292-298.
[Oliva 2000] Oliva, G.; Romero, I.; Ayala, G.; Barrios-Jacobo, I.; Celis, H. Characterization of the inorganic pyrophosphatase from the pathogenic bacterium Heliobacter pylori (2000), Arch. Microbiol., 174, 104-110.
[Baykov 1999] Baykov, A.A.; Hyytiไ, T.; Turkina, M.V.; Efimova, I.S.; Kasho, V.N.; Goldman, A.; Cooperman, B.S.; Lahti, R. Functional characterization of Escherichia coli inorganic pyrophosphatase in zwitterionic buffers (1999), Eur. J. Biochem., 260, 308-317.
[Kuhn 1998] Kuhn, N.J.; Ward, S. Purification, properties, and multiple forma of a manganese-activated inorganic pyrophosphatase from Bacillus subtilis (1998), Arch. Biochem. Biophys., 354, 47-56.
[Visser 1998] Visser, K.; Heimovaara-Dijkstra, S.; Kijne, J.W.; Wang, M. Molecular cloning and characterization of an inorganic pyrophosphatase from barley (1998), Plant Mol. Biol., 37, 131-140.
[Avaeva 1997] Avaeva, S.; Kurilova, S.; Nazarova, T.; Rodina, E.; Vorobyeva, N.; Sklyankina, V.; Grigorjeva, O.; Harutyunyan, E.; Oganessyan, V.; Wilson, K.; Dauter, Z.; Huber, R.; Mather, T. Crystal structure of Escherichia coli inorganic pyrophosphatase complexed with SO42- (1997), FEBS Lett., 410, 502-508.
[Jiang 1997] Jiang, S.S.; Fan, L.L.; Yang, S.J.; Kuo, S.Y.; Pan, R.L. Purification and characterization of thylakoid membrane-bound inorganic pyrophosphatase from Spinacia oleracea L. (1997), Arch. Biochem. Biophys., 346, 105-112.
[Hiraishi 1997] Hiraishi, H.; Ohmagari, T.; Otsuka, Y.; Yokoi, F.; Kumon, A. Purification and characterization of hepatic inorganic pyrophosphatase hydrolysing imidodiphosphate (1997), Arch. Biochem. Biophys., 341, 153-159.
[Mortain-Bertrand 1996] Mortain-Bertrand, A.; Amrani, A.; Davail, S.; Rey, P.; Suire, C.; Lamant, A. Purification and characterization of the plastidial inorganic pyrophosphatase from Dunaliella salina (1996), Plant Physiol. Biochem., 34, 343-352.
[Volk 1995] Volk, S.E.; Dudarenkov, V.Y.; Käpylä, J.; Kasho, V.N.; Voloshina, O. A.; Salminen, T.; Goldman, A.; Lahti, R.; Baykov, A.A.; Cooperman, B.S. Effect of E20D substitution in the active site of Escherichia coli inorganic pyrophosphatase in its quaternary structure and catalytic properties (1995), Biochemistry, 35, 4662-4669.
[Du Jardin 1995] Du Jardin, P.; Rojas-Beltran, J.; Gebhardt, C.; Brasseur, R. Molecular cloning and characterization of a soluble inorganic pyrophosphatase in potato (1995), Plant Physiol., 109, 853-860.
[Pwee 1995] Pwee, K.H.; Ho, K.K. Identification and characterization of two isoforms of soluble alkaline inorganic pyrophosphatase from sugar cane leaves (1995), Plant Physiol. Biochem., 33, 39-46.
[van Alebeek 1994] van Alebeek, G.J.W.; Keltjens, J.T.; van der Drift, C. Purification and characterization of inorganic pyrophosphatase from Methanobacterium thermoautotrophicum (strain H) (1994), Biochim. Biophys. Acta, 1206, 231-239.
[Mortain-Bertrand 1992] Mortain-Bertrand, A.; Uteau, F.; Enault, N.; d¦Harlingue, A.; Schaeffer, J.; Lamant, A. Characterization of alkaline inorganic pyrophosphatase from Capsicum annuum chromoplasts (1992), Plant Physiol. Biochem., 30, 779-788.
[Wakagi 1992] Wakagi, T.; Lee, C.H.; Oshima, T. An extemely stable inorganic pyrophosphatase purified from the cytosol of a thermoacidophilic archaebacterium, Sulfolobus acidcaldarius strain 7 (1992), Biochim. Biophys. Acta, 1120, 289-296.
[Dubnova 1992] Dubnova, E.B.; Baykov, A.A. Catalytic properties of the inorganic pyrophosphatase in rat liver mitochondria (1992), Arch. Biochem. Biophys., 292, 16-19.
[Lundin 1992] Lundin, M.; Deopujari, S.W.; Lichko, L.; da Silva, L.P.; Baltscheffsky, H. Characterization of a mitochondrial inorganic pyrophosphatase in Saccharomyces cerevisiae (1992), Biochim. Biophys. Acta, 1098, 217-223.
[Lahti 1991] Lahti, R.; Salminen, T.; Latonen, S.; Heikinheimo, P.; Pohjanoksa, K.; Heinonen, J. Genetic engineering of Escherichia coli inorganic pyrophosphate Tyr55 and Tyr 141 are important for the structural integrity (1991), Eur. J. Biochem., 198, 293-297.
[Gomez-Garcia 2004] Gomez-Garcia, M.R.; Ruiz-Perez, L.M.; Gonzalez-Pacanowska, D.; Serrano, A. A novel calcium-dependent soluble inorganic pyrophosphatase from the trypanosomatid Leishmania major (2004), FEBS Lett., 560, 158-166.
[Wu 2005] Wu, C.A.; Lokanath, N.K.; Kim, D.Y.; Park, H.J.; Hwang, H.Y.; Kim, S.T.; Suh, S.W.; Kim, K.K. Structure of inorganic pyrophosphatase from Helicobacter pylori (2005), Acta Crystallogr. Sect. D, D61, 1459-1464.
[Rantanen 2006] Rantanen, M.K.; Lehtioe, L.; Rajagopal, L.; Rubens, C.E.; Goldman, A. Crystallization and preliminary crystallographic analysis of two Streptococcus agalactiae proteins: the family II inorganic pyrophosphatase and the serine/threonine phosphatase (2006), Acta Crystallogr. Sect. F, 62, 891-894.
[Jeon 2005] Jeon, S.J.; Ishikawa, K. Characterization of the family I inorganic pyrophosphatase from Pyrococcus horikoshii OT3 (2005), Archaea, 1, 385-389.
[Gomez-Garcia 2006] Gomez-Garcia, M.R.; Losada, M.; Serrano, A. A novel subfamily of monomeric inorganic pyrophosphatases in photosynthetic eukaryotes (2006), Biochem. J., 395, 211-221.
[Vainonen 2005] Vainonen, J.P.; Vorobyeva, N.N.; Rodina, E.V.; Nazarova, T.I.; Kurilova, S.A.; Skoblov, J.S.; Avaeva, S.M. Metal-free PPi activates hydrolysis of MgPPi by an Escherichia coli inorganic pyrophosphatase (2005), Biochemistry (Moscow), 70, 69-78.
[Salminen 2006] Salminen, A.; Ilias, M.; Belogurov, G.A.; Baykov, A.A.; Lahti, R.; Young, T. Two soluble pyrophosphatases in Vibrio cholerae: transient redundancy or enduring cooperation? (2006), Biochemistry (Moscow), 71, 978-982.
[Van 2005] Van, R.C.; Pan, Y.J.; Hsu, S.H.; Huang, Y.T.; Hsiao, Y.Y.; Pan, R.L. Role of transmembrane segment 5 of the plant vacuolar H+-pyrophosphatase (2005), Biochim. Biophys. Acta, 1709, 84-94.
[Ilias 2006] Ilias, M.; Young, T.W. Streptococcus gordonii soluble inorganic pyrophosphatase: An important role for the interdomain region in enzyme activity (2006), Biochim. Biophys. Acta, 1764, 1299-1306.
[Liu 2004b] Liu, B.; Bartlam, M.; Gao, R.; Zhou, W.; Pang, H.; Liu, Y.; Feng, Y.; Rao, Z. Crystal structure of the hyperthermophilic inorganic pyrophosphatase from the archaeon Pyrococcus horikoshii (2004), Biophys. J., 86, 420-427.
[Curbo 2006] Curbo, S.; Lagier-Tourenne, C.; Carrozzo, R.; Palenzuela, L.; Lucioli, S.; Hirano, M.; Santorelli, F.; Arenas, J.; Karlsson, A.; Johansson, M. Human mitochondrial pyrophosphatase: cDNA cloning and analysis of the gene in patients with mtDNA depletion syndromes (2006), Genomics, 87, 410-416.
[Venter 2006] Venter, M.; Groenewald, J.H.; Botha, F.C. Sequence analysis and transcriptional profiling of two vacuolar H(+)-pyrophosphatase isoforms in Vitis vinifera (2006), J. Plant Res., 119, 469-478.
[Ohnishi 2006] Ohnishi, M.; Mimura, T.; Tsujimura, T.; Mitsuhashi, N.; Washitani-Nemoto, S.; Maeshima, M.; Martinoia, E. Inorganic phosphate uptake in intact vacuoles isolated from suspension-cultured cells of Catharanthus roseus (L.) G. Don under varying Pi status (2006), Planta, 225, 711-718.
[Schaefer 1996] Schaefer, T.; Boenisch, H.; Kardinahl, S.; Schmidt, C.; Schaefer, G. Three extremely thermostable proteins from Sulfolobuc and a reappraisal of the 'traffic rules' (1996), Biol. Chem., 377, 505-512.
[Leppänen 1999] Leppänen, V.M.; Nummelin, H.; Hansen, T.; Lahti, R.; Schäfer, G.; Goldman, A. Sulfolobus acidocaldarius inorganic pyrophosphatase: structure, thermostability, and effect of metal ion in an archael pyrophosphatase (1999), Protein Sci., 8, 1218-1231.
[Rantanen 2007] Rantanen, M.K.; Lehtioe, L.; Rajagopal, L.; Rubens, C.E.; Goldman, A. Structure of the Streptococcus agalactiae family II inorganic pyrophosphatase at 2.80 A resolution (2007), Acta Crystallogr. Sect. D, 63, 738-743.
[Beknazarov 2007] Beknazarov, B.O.; Valikhanov, M.N. Properties of cotton inorganic pyrophosphatase (2007), Appl. Biochem. Microbiol., 43, 153-158.
[Lee 2007] Lee, M.J.; Huang, H.; Lin, W.; Yang, R.R.; Liu, C.L.; Huang, C.Y. Activation of Helicobacter pylori inorganic pyrophosphatase and the importance of Cys16 in thermostability, enzyme activation and quaternary structure (2007), Arch. Microbiol., 188, 473-482.
[Koike 2006] Koike, E.; Toda, S.; Yokoi, F.; Izuhara, K.; Koike, N.; Itoh, K.; Miyazaki, K.; Sugihara, H. Expression of new human inorganic pyrophosphatase in thyroid diseases: its intimate association with hyperthyroidism (2006), Biochem. Biophys. Res. Commun., 341, 691-696.
[Jaemsen 2007] Jaemsen, J.; Tuominen, H.; Salminen, A.; Belogurov, G.A.; Magretova, N.N.; Baykov, A.A.; Lahti, R. A CBS domain-containing pyrophosphatase of Moorella thermoacetica is regulated by adenine nucleotides (2007), Biochem. J., 408, 327-333.
[Oksanen 2007] Oksanen, E.; Ahonen, A.K.; Tuominen, H.; Tuominen, V.; Lahti, R.; Goldman, A.; Heikinheimo, P. A complete structural description of the catalytic cycle of yeast pyrophosphatase (2007), Biochemistry, 46, 1228-1239.
[Rodina 2007a] Rodina, E.V.; Vorobyeva, N.N.; Kurilova, S.A.; Sitnik, T.S.; Nazarova, T.I. ATP as effector of inorganic pyrophosphatase of Escherichia coli. The role of residue Lys112 in binding effectors (2007), Biochemistry (Moscow), 72, 100-108.
[Sitnik 2007] Sitnik, T.S.; Avaeva, S.M. Binding of substrate at the effector site of pyrophosphatase increases the rate of its hydrolysis at the active site (2007), Biochemistry (Moscow), 72, 68-76.
[Rodina 2007b] Rodina, E.V.; Vorobyeva, N.N.; Kurilova, S.A.; Belenikin, M.S.; Fedorova, N.V.; Nazarova, T.I. ATP as effector of inorganic pyrophosphatase of Escherichia coli. Identification of the binding site for ATP (2007), Biochemistry (Moscow), 72, 93-99.
[Gomez-Garcia 2007] Gomez-Garcia, M.R.; Losada, M.; Serrano, A. Comparative biochemical and functional studies of family I soluble inorganic pyrophosphatases from photosynthetic bacteria (2007), FEBS J., 274, 3948-3959.
[Ko 2007] Ko, K.M.; Lee, W.; Yu, J.R.; Ahnn, J. PYP-1, inorganic pyrophosphatase, is required for larval development and intestinal function in C. elegans (2007), FEBS Lett., 581, 5445-5453.
[Panda 2007b] Panda, H.; Pandey, R.S.; Debata, P.R.; Supakar, P.C. Cloning, expression, and functional analysis of rat liver cytosolic inorganic pyrophosphatase gene and characterization of its functional promoter (2007), Gene Expr., 14, 13-22.
[Fabrichniy 2007] Fabrichniy, I.P.; Lehtioe, L.; Tammenkoski, M.; Zyryanov, A.B.; Oksanen, E.; Baykov, A.A.; Lahti, R.; Goldman, A. A trimetal site and substrate distortion in a family II inorganic pyrophosphatase (2007), J. Biol. Chem., 282, 1422-1431.
[Samygina 2007] Samygina, V.R.; Moiseev, V.M.; Rodina, E.V.; Vorobyeva, N.N.; Popov, A.N.; Kurilova, S.A.; Nazarova, T.I.; Avaeva, S.M.; Bartunik, H.D. Reversible inhibition of Escherichia coli inorganic pyrophosphatase by fluoride: trapped catalytic intermediates in cryo-crystallographic studies (2007), J. Mol. Biol., 366, 1305-1317.
[Gao 2008] Gao, R.; Xue, C.; Yuan, L.; Zhang, J.; Li, Z.; Xue, Y.; Feng, H. Purification and characterization of pyrophosphatase from bighead carp (Aristichthys nobilis) (2008), Lebensm. Wiss. Technol., 41, 254-261.
[de Graaf 2006] de Graaf, B.H.; Rudd, J.J.; Wheeler, M.J.; Perry, R.M.; Bell, E.M.; Osman, K.; Franklin, F.C.; Franklin-Tong, V.E. Self-incompatibility in Papaver targets soluble inorganic pyrophosphatases in pollen (2006), Nature, 444, 490-493.
[Navarro-De la Sancha 2007] Navarro-De la Sancha, E.; Coello-Coutino, M.P.; Valencia-Turcotte, L.G.; Hernandez-Dominguez, E.E.; Trejo-Yepes, G.; Rodriguez-Sotres, R. Characterization of two soluble inorganic pyrophosphatases from Arabidopsis thaliana (2007), Plant Sci., 172, 796-807.
[Chao 2006] Chao, T.; Huang, H.; Tsai, J.; Huang, C.; Sun, Y. Kinetic and structural properties of inorganic pyrophosphatase from the pathogenic bacterium Helicobacter pylori (2006), Proteins, 65, 670-680.
[Yang 2009] Yang, L.; Liao, R.Z.; Yu, J.G.; Liu, R.Z. DFT study on the mechanism of Escherichia coli inorganic pyrophosphatase (2009), J. Phys. Chem. B, 113, 6505-6510.
[Drake 2010] Drake, R.; Serrano, A.; Perez-Castineira, J.R. N-Terminal chimaeras with signal sequences enhance the functional expression and alter the subcellular localization of heterologous membrane-bound inorganic pyrophosphatases in yeast (2010), Biochem. J., 426, 147-157.
[Lee 2009a] Lee, H.S.; Cho, Y.; Kim, Y.J.; Lho, T.O.; Cha, S.S.; Lee, J.H.; Kang, S.G. A novel inorganic pyrophosphatase in Thermococcus onnurineus NA1 (2009), FEMS Microbiol. Lett., 300, 68-74.
[Mu 2009] Mu, H.; Zhou, S.M.; Xia, Y.; Zou, H.; Meng, F.; Yan, Y.B. Inactivation and unfolding of the hyperthermophilic inorganic pyrophosphatase from Thermus thermophilus by sodium dodecyl sulfate (2009), Int. J. Mol. Sci., 10, 2849-2859.
[Benini 2011] Benini, S.; Wilson, K. Structure of the Mycobacterium tuberculosis soluble inorganic pyrophosphatase Rv3628 at pH 7.0 (2011), Acta Crystallogr. Sect. F, 67, 866-870.
[Park 2010] Park, S.; Lee, B.; Park, K.; Chong, Y.; Yoon, M.; Jeon, S.; Kim, D. Facilitation of polymerase chain reaction with thermostable inorganic pyrophosphatase from hyperthermophilic archaeon Pyrococcus horikoshii (2010), Appl. Microbiol. Biotechnol., 85, 807-812.
[May 2011] May, A.; Berger, S.; Hertel, T.; Koeck, M. The Arabidopsis thaliana phosphate starvation responsive gene AtPPsPase1 encodes a novel type of inorganic pyrophosphatase (2011), Biochim. Biophys. Acta, 1810, 178-185.
[Amano 1993] Amano, T.; Wakagi, T.; Oshima, T. An ecto-enzyme from Sulfolobus acidocaldarius strain 7 which catalyzes hydrolysis of inorganic pyrophosphate, ATP, and ADP: purification and characterization (1993), J. Biochem., 114, 329-333.
[Stockbridge 2011] Stockbridge, R.B.; Wolfenden, R. Enhancement of the rate of pyrophosphate hydrolysis by nonenzymatic catalysts and by inorganic pyrophosphatase (2011), J. Biol. Chem., 286, 18538-18546.
[Ilias 2011] Ilias, M.; White, S.A.; Young, T.W. Isoleucine 259 and isoleucine 260 residues in Streptococcus gordonii soluble inorganic pyrophosphatase play an important role in enzyme activity (2011), J. Biosci. Bioeng., 112, 8-13.
[Manabe 2011] Manabe, F.; Shoun, H.; Wakagi, T. Conserved residues in membrane-bound acid pyrophosphatase from Sulfolobus tokodaii, a thermoacidophilic archaeon (2011), Extremophiles, 15, 359-364.
[Berger 2012] Berger, S.; Welte, C.; Deppenmeier, U. Acetate activation in Methanosaeta thermophila: characterization of the key enzymes pyrophosphatase and acetyl-CoA synthetase (2012), Archaea, 2012, 315153.
[Richter 1992a] Richter, O.M.; Schäfer, G. Purification and enzymic characterization of the cytoplasmic pyrophosphatase from the thermoacidophilic archaebacterium Thermoplasma acidophilum (1992), Eur. J. Biochem., 209, 343-349.
[Richter 1992b] Richter, O.M.; Schäfer, G. Cloning and sequencing of the gene for the cytoplasmic inorganic pyrophosphatase from the thermoacidophilic archaebacterium Thermoplasma acidophilum (1992), Eur. J. Biochem., 209, 351-355.
[Hughes 2012] Hughes, R.C.; Coates, L.; Blakeley, M.P.; Tomanicek, S.J.; Langan, P.; Kovalevsky, A.Y.; Garcia-Ruiz, J.M.; Ng, J.D. Inorganic pyrophosphatase crystals from Thermococcus thioreducens for X-ray and neutron diffraction (2012), Acta Crystallogr. Sect. F, 68, 1482-1487.
[Kharbhih 2014] Kharbhih, W.J.; Sharma, R. Age-dependent increased expression and activity of inorganic pyrophosphatase in the liver of male mice and its further enhancement with short- and long-term dietary restriction (2014), Biogerontology, 15, 81-86.
[Lv 2014] Lv, W.; Banerjee, B.; Molland, K.L.; Seleem, M.N.; Ghafoor, A.; Hamed, M.I.; Wan, B.; Franzblau, S.G.; Mesecar, A.D.; Cushman, M. Synthesis of 3-(3-aryl-pyrrolidin-1-yl)-5-aryl-1,2,4-triazines that have antibacterial activity and also inhibit inorganic pyrophosphatase (2014), Bioorg. Med. Chem., 22, 406-418.
[Grzechowiak 2013] Grzechowiak, M.; Sikorski, M.; Jaskolski, M. Inorganic pyrophosphatase (PPase) from a higher plant (2013), Biotechnologia, 94, 35-37.
[Kajander 2013] Kajander, T.; Kellosalo, J.; Goldman, A. Inorganic pyrophosphatases: one substrate, three mechanisms (2013), FEBS Lett., 587, 1863-1869.
[Yan 2013] Yan, X.; Dong, Q.; Zheng, M.; Yang, Z. Characterization of a family I-liked alkaline-resistant inorganic pyrophosphatase from the hyperthermophilic archaeon Pyrococcus furiosus for rapid determination of sugar nucleotidyltransferase at high temperature (2013), J. Mol. Catal. B, 98, 15-20.
[Baltscheffsky 2014] Baltscheffsky, H.; Persson, B. On an early gene for membrane-integral inorganic pyrophosphatase in the genome of an apparently pre-luca extremophile, the archaeon Candidatus Korarchaeum cryptofilum (2014), J. Mol. Evol., 78, 140-147.
[Gajadeera 2015] Gajadeera, C.S.; Zhang, X.; Wei, Y.; Tsodikov, O.V. Structure of inorganic pyrophosphatase from Staphylococcus aureus reveals conformational flexibility of the active site (2015), J. Struct. Biol., 189, 81-86.
[Tezuka 2015] Tezuka, Y.; Herai, N.; Inomata, Y.; Kagami, K.; Yamauchi, J.; Nishigori, H.; Sanbe, A. Upregulation of inorganic pyrophosphatase 1 as a JNK phosphatase in hypothyroid embryonic chick cerebellum (2015), Life Sci., 128, 94-100.
[Galizzi 2013] Galizzi, M.; Bustamante, J.M.; Fang, J.; Miranda, K.; Soares Medeiros, L.C.; Tarleton, R.L.; Docampo, R. Evidence for the role of vacuolar soluble pyrophosphatase and inorganic polyphosphate in Trypanosoma cruzi persistence (2013), Mol. Microbiol., 90, 699-715.
[Mishra 2015] Mishra, D.R.; Chaudhary, S.; Krishna, B.M.; Mishra, S.K. Identification of critical elements for regulation of inorganic pyrophosphatase (PPA1) in MCF7 breast cancer cells (2015), PLoS ONE, 10, e0124864.
[Yi 2012] Yi, Y.J.; Sutovsky, M.; Kennedy, C.; Sutovsky, P. Identification of the inorganic pyrophosphate metabolizing, ATP substituting pathway in mammalian spermatozoa (2012), PLoS ONE, 7, e34524.
[Kohn 2012] Kohn, G.; Delvaux, D.; Lakaye, B.; Servais, A.C.; Scholer, G.; Fillet, M.; Elias, B.; Derochette, J.M.; Crommen, J.; Wins, P.; Bettendorff, L. High inorganic triphosphatase activities in bacteria and mammalian cells: identification of the enzymes involved (2012), PLoS ONE, 7, e43879.
[Ginting 2014a] Ginting, E.L.; Iwasaki, S.; Maeganeku, C.; Motoshima, H.; Watanabe, K. Expression, purification, and characterization of cold-adapted inorganic pyrophosphatase from psychrophilic Shewanella sp. AS-11 (2014), Prep. Biochem. Biotechnol., 44, 480-492.
[Ginting 2014b] Ginting, E.L.; Maeganeku, C.; Motoshima, H.; Watanabe, K. Spectroscopic analyses of manganese ions effects on the conformational changes of inorganic pyrophosphatase from psychrophilic Shewanella sp. AS-11 (2014), Protein J., 33, 11-17.
[Pang 2016] Pang, A.H.; Garzan, A.; Larsen, M.J.; McQuade, T.J.; Garneau-Tsodikova, S.; Tsodikov, O.V. Discovery of allosteric and selective inhibitors of inorganic pyrophosphatase from Mycobacterium tuberculosis (2016), ACS Chem. Biol., 11, 3084-3092 .
[McMillan 2016] McMillan, L.J.; Hepowit, N.L.; Maupin-Furlow, J.A. Archaeal inorganic pyrophosphatase displays robust activity under high-salt conditions and in organic solvents (2016), Appl. Environ. Microbiol., 82, 538-548 .
[Anashkin 2019] Anashkin, V.A.; Orlov, V.N.; Lahti, R.; Baykov, A.A. An arginine residue involved in allosteric regulation of cystathionine beta-synthase (CBS) domain-containing pyrophosphatase (2019), Arch. Biochem. Biophys., 662, 40-48 .
[Mirra 2019] Mirra, B.; Carvalho, K.; Curitiba, B.; Ribeiro, L.; Moraes, J.; da Silva, J.R.; Costa, E.P.; da Fonseca, R.N.; Campos, E. Inorganic pyrophosphatase from the red flour beetle (Tribolium castaneum) modulates mitochondrial polyphosphate metabolism (2019), Arch. Insect Biochem. Physiol., 102, e21606 .
[Grzechowiak 2019] Grzechowiak, M.; Ruszkowski, M.; Sliwiak, J.; Szpotkowski, K.; Sikorski, M.; Jaskolski, M. Crystal structures of plant inorganic pyrophosphatase, an enzyme with a moonlighting autoproteolytic activity (2019), Biochem. J., 476, 2297-2319 .
[Baykov 2017] Baykov, A.A.; Anashkin, V.A.; Salminen, A.; Lahti, R. Inorganic pyrophosphatases of family II - two decades after their discovery (2017), FEBS Lett., 591, 3225-3234 .
[Cruz 2018] Cruz, C.S.; Costa, E.P.; Machado, J.A.; Silva, J.N.; Romeiro, N.C.; Moraes, J.; Silva, J.R.; Fonseca, R.N.; Vaz, I.S.; Logullo, C.; Campos, E. A soluble inorganic pyrophosphatase from the cattle tick Rhipicephalus microplus capable of hydrolysing polyphosphates (2018), Insect Mol. Biol., 27, 260-267 .
[Pratt 2015] Pratt, A.C.; Dewage, S.W.; Pang, A.H.; Biswas, T.; Barnard-Britson, S.; Cisneros, G.A.; Tsodikov, O.V. Structural and computational dissection of the catalytic mechanism of the inorganic pyrophosphatase from Mycobacterium tuberculosis (2015), J. Struct. Biol., 192, 76-87 .
[Hu 2019] Hu, S.; Zhu, L.; Lam, C.W.; Guo, L.; Lin, Z.; Qiu, B.; Wong, K.Y.; Chen, G.; Liu, Z. Fluorometric determination of the activity of inorganic pyrophosphatase and its inhibitors by exploiting the peroxidase mimicking properties of a two-dimensional metal organic framework (2019), Mikrochim. Acta, 186, 190 .
[Li 2018] Li, W.; Meng, D.; Gu, Z.; Yang, Q.; Yuan, H.; Li, Y.; Chen, Q.; Yu, J.; Liu, C.; Li, T. Apple S-RNase triggers inhibition of tRNA aminoacylation by interacting with a soluble inorganic pyrophosphatase in growing self-pollen tubes invitro (2018), New Phytol., 218, 579-593 .
[Asaoka 2019] Asaoka, M.; Inoue, S.I.; Gunji, S.; Kinoshita, T.; Maeshima, M.; Tsukaya, H.; Ferjani, A. Excess pyrophosphate within guard cells delays stomatal closure (2019), Plant Cell Physiol., 60, 875-887 .
[Jamwal 2017] Jamwal, A.; Yogavel, M.; Abdin, M.Z.; Jain, S.K.; Sharma, A. Structural and biochemical characterization of apicomplexan inorganic pyrophosphatases (2017), Sci. Rep., 7, 5255 .